MNXR168915: reaction in the MetaNetX namespace

Reaction: 2 reduced [adrenodoxin] (MNXM1091352) + calcidiol (MNXM1371240) + O2 (MNXM735438) = 2 oxidized [adrenodoxin] (MNXM1091353) + (23S)-23,25-dihydroxycalciol (MNXM732975) + H2O (WATER)
Not balanced or not checked.
Compounds:
- reduced [adrenodoxin] (MNXM1091352; rheaG:9998)
- calcidiol (MNXM1371240; chebi:17933), C27H44O2, charge 0, SMILES C=C1CC[C@H](O)C/C1=C/C=C1\CCC[C@]2(C)[C@@H]([C@H](C)CCCC(C)(C)O)CC[C@@H]12
- O2 (MNXM735438; chebi:15379), O2, charge 0, SMILES O=O
- oxidized [adrenodoxin] (MNXM1091353; rheaG:9999)
- (23S)-23,25-dihydroxycalciol (MNXM732975; chebi:47214), C27H44O3, charge 0, SMILES C=C1CC[C@H](O)C/C1=C/C=C1\CCC[C@]2(C)[C@@H]([C@H](C)C[C@H](O)CC(C)(C)O)CC[C@@H]12
- H2O (WATER; mnx:WATER), H2O, charge 0, SMILES [H]O[H]

The same reaction in each source database:
- Rhea 46616: calcidiol + 2 reduced [adrenodoxin] + O2 + 2 H(+) = (23S)-23,25-dihydroxycalciol + 2 oxidized [adrenodoxin] + H2O
